Increased Cholinergic Signaling leads to Respiratory distress/arrest
Key event relationship 457, AOP-Wiki
Upstream event: Increased Cholinergic Signaling
Downstream event: Respiratory distress/arrest

Part of:
- Acetylcholinesterase inhibition leading to acute mortality (AOP 16)

Description:
Respiratory distress as a result of increased cholinergic signalling due to AChE inhibition occurs through combined peripheral and central cholinergic effects.

Biological plausibility:
-
The link between increased cholinergic signalling and respiratory distress/failure is based on respiratory manifestations observed in many organisms and what is well-understood about cholinergic signalling, which is mediated by both muscarinic and nicotinic receptors.
1. Nicotinic Respiratory paralysis (Wadia 1974),
2. Muscarinic- Central respiratory depression (Costa, Peter 2014), rhinorrhea, bronchorrhea, bronchospasm (Peter 2014), increased bronchial secretions (Costa, Buels 2012), bronchoconstriction (Costa, de Candole 1953, Buels 2012), neuromuscular block at the diaphragm, potentially leading to inability to regulate movements of the diaphragm (de Candole 1953).
-
Nicotinic acetylcholine receptors (nAChRs) are expressed in brain and spinal cord regions in control of breathing, and mediate central cholinergic regulation of respiration. Activation of nAChRs in the the preBötzinger Complex (preBötC), an essential site for normal respiratory rhythm generation in mammals, modulates excitatory glutamatergic neurotransmission and depolarizes preBötC inspiratory neurons, leading to increases in respiratory frequency. nAChRs are also present in motor nuclei innervating respiratory muscles. Activation of post- and/or extra-synaptic alpha4* nAChRs on hypoglossal (XII) motor neurons depolarizes these neurons, potentiating tonic and respiratory-related rhythmic activity (Shao 2009).
-
In humans, early acute mixed central and peripheral respiratory failure. Early respiratory failure in humans involves depression of central respiratory drive from the respiratory center in the ventrolateral medulla, respiratory muscle weakness, and direct pulmonary effects such as bronchospasm and bronchorrhea. (Eddleston 2007).
-
The first signs of OP poisoning to appear are usually muscarinic, followed by nicotinic signs. Early respiratory failure may not display clear cut symptoms (Costa). A study of neurological signs in humans exposed to OP compounds found impaired consciousness in 10%, fasciculations in 27%, convulsions in 1%, toxic delirium in 50%, and paralysis in 26%. Type 1 signs were present on admission, while type 2 signs appeared later. Type 1 signs, such as impaired consciousness and bilateral pyramidal tract signs, respond to atropine. Of 36 cases with type 2 signs (proximal limb weakness, areflexia, and cranial nerve palsies), 15 died from respiratory paralysis after a variable period of artificial respiration (Wadia 1974).
-
A study of OP poisoning in humans found that of 376 patients, 90 (24%) required intubation: 52 (58%) within 2 h of admission while unconscious with cholinergic features. Twenty-nine (32%) were well on admission but then required intubation after 24 h while conscious and without cholinergic features. These two syndromes were not clinically distinct and had much overlap. In particular, some patients who required intubation on arrival subsequently recovered consciousness but could not be extubated, requiring ventilation for up to 6 days (Eddleston 2006).
-
In animal models, ventilation can be impaired through bronchoconstriction, neuromuscular block, and central respiratory failure, with central failure being the predominant factor (De Candole 1953, Peter 2014). Disruption of the normal firing pattern of medullary respiratory-related neurons is followed by changes in phrenic nerve activity, diaphragm EMG, diaphragm contraction and airflow (Rickett 1986).
-
In fish, reduced uptake of oxygen by the gills due to reduced respiratory surface area, as a result of direct toxicant effects on the gills. Inhibition of AChE in the gills would result in continuous stimulation of neural-muscular junctions and cause sphincters at the base of the efferent filamental arteries to constrict, reducing blood flow through the secondary lamellae (McKim 1987).

Empirical evidence:
-
A study in cats concluded that loss of central respiratory drive was the predominant cause of nerve agent-induced respiratory failure. The diaphragm was tested by stimulating the phrenic nerve with 2 msec pulses of 500 msec duration at 10 Hz and at 100 Hz. Stimulation at 10 Hz consistently produced a frequency-following contraction, while stimulation at 100 Hz for 500 msec produced a tetanic contraction at the time of respiratory arrest (Rickett 1986).
-
Male quail (8-14 weeks old) were exposed to a single dose of either dichlorvos or fenitrothion via subcutaneous injection at four treatment levels. Analysis of brain tissue showed an 80% reduction of AChE, and a concurrent significant increase in acetylcholine as compared to controls. At the highest doses, mortality was preceded by vigorous tremors, lacrimation, salivation, ataxia, and respiratory distress (Kobayashi 1983).
-
An acute (24-h) exposure of fingerling rainbow trout to acephate found a dose-dependent relationship between inhibition of AChE, respiratory activity, and mortality. The LC50 values ranged from 1880-3160 mg/L, with 76-89% inhibition of AChE in dead fish (at a concentration of 950-4000 mg/L), and significant effects on the heart rate (significant decrease) and respiration rates (significant increase) at a concentration of 2,000 mg/L (Duangsawasdi 1977, 1979).

Uncertainties and inconsistencies:
- There is abundant evidence that increased cholinergic signalling leads to respiratory failure in many organisms. There is one area of uncertainty, which relates to how the balance of nicotinic and muscarinic effects lead to respiratory failure. It is unclear which mechanism predominates and greater understanding of these mechanisms could help inform therapeutic intervention strategies.

Quantitative understanding:
-
We are unaware of any correlative relationships of significant predictive value with regard to this KER.
-
Predominance of nicotinic vs muscarinic responses seems to depend on the time post-OP exposure in humans

Taxonomic applicability:
- Cats - see Rickett 1986, cited above

References:
-
Buels, K.S., Fryer, A.D. 2014. Muscarinic Receptor Antagonists: Effects on Pulmonary Function. Handb Exp Pharmacol. 2012; (208): 317–341.
-
Costa. Toxic effects of pesticides. In Casarett and Doull's Toxicology: The Basic Science of Poisons. 9th ed. pp 1055-1106.
-
De Candole, C.A., Douglas, W.W., Evans, C.L., Holmes, R., Spencer, K.E., Torrance, R.W., Wilson, K.M. 1953. The failure of respiration in death by anticholinesterase poisoning. Br J Pharmacol Chemother. 8(4):466-75.
-
Eddleston M, Mohamed F, Davies JO, Eyer P, Worek F, Sheriff MH, Buckley NA. 2006. Respiratory failure in acute organophosphorus pesticide self-poisoning. QJM. 99(8):513-22.
-
McKim, J.M., Schmieder, P.K., Niemi, G.J., Carlson, R.W., Henry, T.R. 1987. Use of respiratory‐cardiovascular responses of rainbow trout (Salmo gairdneri) in identifying acute toxicity syndromes in fish: Part 2. Malathion, carbaryl, acrolein, and benzaldehyde. Environ Toxicol Chem 6:313–328.
-
Peter, J.V., Sudarsan, T.I. and Moran, J.L. 2014. vas. Indian J Crit Care Med. 18(11): 735–745.
-
Rickett, D.L., Glenn, J.F., Beers, E.T. 1986. Central respiratory effects versus neuromuscular actions of nerve agents. Neurotoxicology. 7(1): 225-36.
-
Shao, X.M., Feldman, J.L. 2009. Central cholinergic regulation of respiration: nicotinic receptors. Acta Pharmacol Sin. 30(6):761-70.
-
Wadia RS, Sadagopan C, Amin RB, Sardesai HV. Neurological manifestations of organophosphorous insecticide poisoning. J Neurol Neurosurg Psychiatry. 1974 Jul;37(7):841-7.
-
Dickson EW, Bird SB, Gaspari RJ, Boyer EW, Ferris CF. Diazepam inhibits organophosphate-induced central respiratory depression. Acad Emerg Med. 2003 Dec;10(12):1303-6.
-
Senanayake N, Karalliedde L. Neurotoxic effects of organophosphate insecticides: an intermediate syndrome. N Engl J Med. 1987;316:761–3.
-
de Bleecker JL. The intermediate syndrome in organophosphate poisoning: an overview of experimental and clinical observations. J Toxicol Clin Toxicol. 1995;33:683.
-
Pitcher JA, Freedman NJ, Lefkowitz RJ. G protein-coupled receptor kinases. Annu Rev Biochem. 1998;67:653–92.
-
Gainetdinov RR, Premont RT, Bohn LM, Lefkowitz RJ, Caron MG. Desensitization of G protein-coupled receptors and neuronal functions. Annu Rev Neurosci. 2004;27:107–44.
-
Kobayashi, H., Yuyama, A., Kudo, M., and Matsusaka, N. 1983. Effects of Organophosphorus Compounds, O,O-Dimethyl O-(2,2-Dichlorovinyl)Phosphate (DDVP) and O,O-Dimethyl O-(3-Methyl 4-Nitrophenyl)Phosphorothioate (Fenitrothion), on Brain Acetylcholine Content and Acetylcholinesterase Activity in Japanese Quail. Toxicology 28[3], 219-227.
-
Duangsawasdi M. 1977. Organophosphate insecticide toxicity in rainbow trout (Salmo gairdneri). Effects of temperature and investigations on the sites of action. PhD thesis. University of Manitoba, Manitoba, Canada.
-
Duangsawasdi M, Klaverkamp JF. 1979. Acephate and fenitrothion toxicity in rainbow trout: Effects of temperature stress and investigations on the sites of action. In Aquatic Toxicology, Vol 2, STP 667. ASTM International, Philadelphia, PA, USA, pp 35–51.